C10:0-Medium-chain length Polyhydroxyalkanoate. (cpd16744) in ModelSEED biochemistry

formula C10H18O2R, charge 0, mass 171.0

BiGG C100mclPHA

Consumed in:
- CoA + C10:0-Medium-chain length Polyhydroxyalkanoate. <=> Medium-chain length Polyhydroxyalkanoate growing. + (R)-Hydroxydecanoyl-CoA (rxn12759)
- C10:0-Medium-chain length Polyhydroxyalkanoate. + C12:0-Medium-chain length Polyhydroxyalkanoate. + C6:0-Medium-chain length Polyhydroxyalkanoate + C8:0-Medium-chain length Polyhydroxyalkanoate. <=> Medium-chain length Polyhydroxyalkanoate (Total) (rxn12766)